iND750: Glutamine Metabolism
Organism: Saccharomyces cerevisiae S288C
7 reactions and 9 genes.

- ATP + L-Glutamate + TRNA (Glu) → AMP + L-Glutamyl-tRNA(Glu) + Diphosphate in the mitochondria. Glutamyl tRNA synthetase  mitochondrial (EC 6.1.1.17, 6.1.1.24), encoded by MSE1.
- Chorismate + L-Glutamine → Anthranilate + L-Glutamate + H+ + Pyruvate in the cytosol. Anthranilate synthase (EC 4.1.3.27), encoded by TRP2 or TRP3.
- ATP + L-Glutamate + Ammonium → ADP + L-Glutamine + H+ + Phosphate in the cytosol. Glutamine synthetase (EC 6.3.1.2), encoded by GLN1.
- D-Fructose 6-phosphate + L-Glutamine → D-Glucosamine 6-phosphate + L-Glutamate in the cytosol. Glutamine-fructose-6-phosphate transaminase (EC 2.6.1.16), encoded by GFA1 or YMR085W or YMR084W.
- ATP + L-Glutamate + TRNA (Glu) → AMP + L-Glutamyl-tRNA(Glu) + Diphosphate in the cytosol. Glutamyl-tRNA synthetase (EC 6.1.1.17, 6.1.1.24), encoded by GUS1.
- ATP + L-Glutamine + TRNA(Gln) → AMP + L-Glutaminyl-tRNA(Gln) + Diphosphate in the cytosol. Glutaminyl-tRNA synthetase (EC 6.1.1.18), encoded by GLN4.
- L-Glutamine + H2O → L-Glutamate + Ammonium in the cytosol. Glutaminase (EC 6.3.5.2, 4.3.3.6, 6.3.5.5, 1.4.7.1, 6.3.5.4, 3.5.1.2, 6.3.4.2, 1.4.1.13, 3.5.1.38), no gene assigned.